Reaction: H(+) (MNXM1) + pyruvate (MNXM23) + acetone oxime (MNXM4429) = acetone (MNXM398) + Pyruvate oxime (MNXM734319)
Mass and charge balanced.
Compounds:
- H(+) (MNXM1; mnx:PROTON), H, charge 1, SMILES [H+]
- pyruvate (MNXM23; chebi:15361), C3H3O3, charge -1, SMILES CC(=O)C(=O)[O-]
- acetone oxime (MNXM4429; chebi:15349), C3H7NO, charge 0, SMILES CC(C)=NO
- acetone (MNXM398; chebi:15347), C3H6O, charge 0, SMILES CC(C)=O
- Pyruvate oxime (MNXM734319; keggC:C02193), C3H5NO3, charge 0, SMILES C/C(=N/O)C(=O)O

The same reaction in each source database:
- KEGG: Pyruvate oxime + Acetone <=> Pyruvate + Acetone oxime
- ModelSEED: Acetone + Pyruvate oxime = Pyruvate + Acetoxime

Names: pyruvate-oxime:acetone oximinotransferase; Pyruvate-oxime:acetone oximinotransferase; R03796; oximinotransferase
EC numbers: 2.6.3.1 (oximinotransferase)
Source identifiers: KEGG R03796, ModelSEED rxn02691
MetaNetX MNXR148359
